C1b-C1c:*-C1c:C1a+C5a-C1a+C5a
KEGG reaction class RC00407 (atom-type changes at the reaction centre, the different atoms and the matched atoms)

## Substrate-product pairs
Propanoyl-CoA / L-erythro-3-Methylmalyl-CoA

## Reactions
Propanoyl-CoA + Glyoxylate <=> L-erythro-3-Methylmalyl-CoA (R00934)

## Pathways
Glyoxylate and dicarboxylate metabolism (rn00630)
C5-Branched dibasic acid metabolism (rn00660)
Other carbon fixation pathways (rn00720)
Metabolic pathways (rn01100)
Microbial metabolism in diverse environments (rn01120)
Carbon metabolism (rn01200)

## Orthologs
malyl-CoA/(S)-citramalyl-CoA lyase [EC:4.1.3.24 4.1.3.25] (K08691)
beta-methylmalyl-CoA/(S)-malyl-CoA lyase [EC:4.1.3.24] (K19281)
